Organism: Homo sapiens
Source: HumanCyc 17.1

Steps:
1. UMP + ATP => ADP + UDP (EC 2.7.4.22, 2.7.4.14)
   enzyme: UMP kinase, encoded by CMPK1; located in cytoplasm; evidence: experimental, PMID 11912132. Note: UMP/CMP kinase plays a crucial role in the formation of UDP, CDP, and dCDP, which are required for cellular nucleic acid synthesis. The human HS08663 gene, which encodes the enzyme, has been cloned, expressed it in Escherichia coli, and purified it to homogeneity [PMID 11912132]. The recombinant enzyme was almost inactive, but its activity could be activated by DTT, 2-mercaptoethanol, or reduced thioredoxin. UMP and CMP are much better substrates than dCMP. The enzyme can use all of the nucleoside triphosphates as phosphate donors, with ATP and dATP being the best donors and CTP being the poorest. The enzyme could also phosphorylate deoxycytidine analogue monophosphates, some of which are important anticancer and antiviral drugs [PMID 10462544].
   enzyme: UMP-CMP kinase 2, mitochondrial, encoded by CMPK2
2. UDP + ATP => UTP + ADP (EC 2.7.4.6)
   enzyme: Nucleoside diphosphate kinase 7, encoded by NME7
   enzyme: Nucleoside diphosphate kinase 6, encoded by NME6
   enzyme: Putative nucleoside diphosphate kinase, encoded by O60361
   enzyme: Nucleoside diphosphate kinase homolog 5, encoded by NME5
   enzyme: nucleoside diphosphate kinase, encoded by NME4; located in mitochondrion; evidence: experimental, PMID 9098850. Note: Nucleotide diphosphate (NDP) kinases are ubiquitious hexameric enzymes that catalyze the exchange of γ phosphates between nucleoside di and triphosphates. They all have a conserved histidine residue that is transiently phosphorylated during the catalytic reaction [PMID 9099850]. These enzymes play a vital role in maintaining a balance in cellular nucleoside phosphates. NDP kinases are localized to different cellular compartments. This novel enzyme was discovered by screening a human gastric cDNA library. It was found to localize to the mitochondria where it is associated with the mitochondrial membrane [PMID 10799505]. It may play a role in maintaining nucleoside phosphates for proper mitchondrial function.
   enzyme: Nucleoside diphosphate kinase 3, encoded by NME3
   enzyme: UDP kinase, encoded by NME1 + NME2; evidence: experimental, PMID 9924799. Note: The eukaryotic nucleoside diphosphate kinase is a hexamer composed of any combination of nucleoside diphosphate kinase A and nucleoside diphosphate kinase B subunits (most prokaryotes have a tetrameric enzyme). The subunits are encoded by the HS00300 and HS04463 genes, respectively, both of which are located on chromosome 17 [PMID 1988104, 8406509, 7685630, 8270257]. The enzyme is expressed ubiquitously [PMID 11998956]. The enzyme is multifunctional, and catalyzes the following biochemical reactions [PMID 12009894]: (1) Phosphotransferring activity from mainly ATP to cognate NDPs generating nucleoside triphosphates (NTPs). (2) Autophosphorylation activity from ATP and GTP. (3) Protein kinase (phosphotransferring) activity phosphorylating proteins such as myelin basic protein. Both subunits have been cloned, expressed in E. coli, and purified to homogeneity [PMID 9488696]. nucleoside diphosphate kinase A has been crystallized [PMID 11835509]. While NDP kinase can function to provide NTPs as a housekeeping enzyme, it also has some other functions. NDK-A and -B were shown to be identical to the tumor suppressor proteins nm23-H1 and nm23-H2, respectively. The proteins have been demonstrated to be powerful metastasis suppressors [PMID 2509941, 7916650, 9513729, 11776896, 11319942, 11918081]. In addition, the proteins may play a role in signal transduction [PMID 12848342, 12848341]. The enzyme has been found as a key molecule in breast tumor angiogenesis [PMID 18851697]. Mutations in the genes were linked to several types of tumors [PMID 2015608, 11960382, 12452062, 12174914, 12405283, 12137595].
3. UTP + H2O + L-glutamine + ATP => ADP + 2 H+ + L-glutamate + phosphate + CTP (EC 6.3.4.2)
   enzyme: CTP synthase, encoded by CTPS1; evidence: experimental, PMID 16179339. Note: The catalytic conversion of UTP to CTP is accomplished by the enzyme cytidine-5'-triphosphate synthetase. The enzyme is important in the biosynthesis of phospholipids and nucleic acids, and plays a key role in cell growth, development, and tumorigenesis. The region to which the CTPS gene has been mapped is the location of breakpoints involved in several tumor types [PMID 11125071]. The gene encoding the enzyme was isolated, sequenced, and used for complementing a mutant hamster cell line [PMID 2113467]. Expression of the enzyme in Saccharomyces cerevisiae revealed phosphorylation by protein kinase A [PMID 16179339].
   enzyme: CTP synthase, encoded by CTPS2; evidence: experimental, PMID 10899599, 16179339. Note: The protein encoded by this gene catalyzes the formation of CTP from UTP with the concomitant deamination of glutamine to glutamate. This protein is the rate-limiting enzyme in the synthesis of cytosine nucleotides, which play an important role in various metabolic processes and provide the precursors necessary for the synthesis of RNA and DNA. Cancer cells that exhibit increased cell proliferation also exhibit an increased activity of this encoded protein. Thus, this protein is an attractive target for selective chemotherapy. Two alternatively spliced transcript variants encoding the same protein have been described for this gene [PMID 11125071]. The gene has been cloned and sequenced, and was used to complement the cytidine-requiring CTP synthetase deficient mutant JF618 of Escherichia coli [PMID 10899599]. Expression of the gene in Saccharomyces cerevisiae revealed phosphorylation by protein kinase A [PMID 16179339].

Genes (12): CMPK1, CMPK2, NME7, NME6, O60361, NME5, NME4, NME3, NME1, NME2, CTPS1, CTPS2

Pathway name: UTP and CTP de novo biosynthesis

Identifier: PWY-7176
Synonyms: UTP and CTP de novo biosynthesis
Pathway class: Pyrimidine Ribonucleotide De Novo Biosynthesis
